MNXR194074: reaction in the MetaNetX namespace

Reaction: 2 oxidized [2Fe-2S]-[ferredoxin] + gibberellin A24 + 2 H2O = 2 reduced [2Fe-2S]-[ferredoxin] + O2 + gibberellin A15
Not balanced or not checked.

The same reaction in each source database:
- Rhea 61560: gibberellin A15 + 2 reduced [2Fe-2S]-[ferredoxin] + O2 + 2 H(+) = gibberellin A24 + 2 oxidized [2Fe-2S]-[ferredoxin] + 2 H2O
